Organism: Homo sapiens
EC: 2.1.1.-
Location: Cytoplasmic
General function: Involved in RNA binding
Specific function: May have S-adenosyl-L-methionine-dependent methyl- transferase activity (Potential)
Domains: PUA (PF01472), Nol1_Nop2_Fmu (PF01189)

Associated metabolites:
S-Adenosylmethionine

Gene Ontology:
Function: catalytic activity; rna binding; binding; transferase activity, transferring one-carbon groups; transferase activity; nucleic acid binding; methyltransferase activity

References:
PMID 14702039, PMID 15489334, PMID 19608861, PMID 15164054, PMID 18083107

Protein: Putative methyltransferase NSUN6 (gene NSUN6, UniProt Q8TEA1, HMDBP09028, locus 10p12.31); also called NOL1/NOP2/Sun and PUA domain-containing protein 1, NOL1/NOP2/Sun domain family member 6